curli production assembly/transport component CsgF
KEGG ortholog K04338
Symbol: csgF

[Functional classification]
* KEGG Orthology (KO) > Brite Hierarchies > Protein families: signaling and cellular processes > Secretion system
* Secretion system > Extracellular nucleation-precipitation pathway > Curli assembly protein

[Genes in model organisms]
* Escherichia coli K-12 MG1655: csgF

[References]
* Barnhart MM and Chapman MR. Curli biogenesis and function. Annu Rev Microbiol 60:131-47 (2006) PMID:16704339
* Hammar M et al. Expression of two csg operons is required for production of fibronectin- and congo red-binding curli polymers in Escherichia coli K-12. Mol Microbiol 18:661-70 (1995) PMID:8817489
